Organism: Escherichia coli O81 (strain ED1a)

Sub-pathway: carbamoyl phosphate from L-arginine
Step 1 of 2: Arginine deiminase, gene arcA (ECED1_5105), UniProt B7MSY5, EC 3.5.3.6
  L-arginine + H2O = L-citrulline + NH4(+) [RHEA:19597]
  Location: Cytoplasm
  Evidence for the pathway: by sequence model

Pathway: L-arginine degradation via ADI pathway (amino-acid degradation) in Escherichia coli O81 (strain ED1a).
